Left side:
- 3-[(3aS,4S,5R,7aS)-5-hydroxy-7a-methyl-1-oxo-octahydro-1H-inden-4-yl]propanoyl-CoA [3-[(3aS,4S,5R,7aS)-5-hydroxy-7a-methyl-1-oxo-octahydroinden-4-yl]propanoyl-CoA(4−)]: CHEBI:83738; formula C34H50N7O19P3S, charge -4; SMILES CC(C)(COP(=O)([O-])OP(=O)([O-])OC[C@H]1O[C@@H](n2cnc3c(N)ncnc32)[C@H](O)[C@@H]1OP(=O)([O-])[O-])[C@@H](O)C(=O)NCCC(=O)NCCSC(=O)CC[C@@H]1[C@H](O)CC[C@]2(C)C(=O)CC[C@@H]12
- A [hydrogen acceptor]: CHEBI:13193; formula R, charge 0; SMILES *
Right side:
- (2E)-3-[(3aS,4S,5R,7aS)-5-hydroxy-7a-methyl-1-oxo-octahydro-1H-inden-4-yl]prop-2-enoyl-CoA [(2E)-3-[(3aS,4S,5R,7aS)-5-hydroxy-7a-methyl-1-oxo-octahydro-1H-inden-4-yl]prop-2-enoyl-CoA(4−)]: CHEBI:167059; formula C34H48N7O19P3S, charge -4; SMILES CC(C)(COP(=O)([O-])OP(=O)([O-])OC[C@H]1O[C@@H](n2cnc3c(N)ncnc32)[C@H](O)[C@@H]1OP(=O)([O-])[O-])[C@@H](O)C(=O)NCCC(=O)NCCSC(=O)/C=C/[C@@H]1[C@H](O)CC[C@]2(C)C(=O)CC[C@@H]12
- AH2 [hydrogen donor]: CHEBI:17499; formula H2R, charge 0; SMILES [H]*[H]
Reaction SMILES (left to right): [H][C@@]12CCC(=O)[C@@]1(C)CC[C@@H](O)[C@H]2CCC(=O)SCCNC(=O)CCNC(=O)[C@H](O)C(C)(C)COP(=O)([O-])OP(=O)([O-])OC[C@H]1O[C@@H](N2C=NC3=C2N=CN=C3N)[C@H](O)[C@@H]1OP(=O)([O-])[O-].*>>[H][C@@]12CCC(=O)[C@@]1(C)CC[C@@H](O)[C@@]2([H])/C=C/C(=O)SCCNC(=O)CCNC(=O)[C@H](O)C(C)(C)COP(=O)([O-])OP(=O)([O-])OC[C@H]1O[C@@H](N2C=NC3=C2N=CN=C3N)[C@H](O)[C@@H]1OP(=O)([O-])[O-].[H]*[H]
Status: approved, chemically balanced.

Enzymes curated in Swiss-Prot (4 proteins, 2 organisms):
- Mycobacterium tuberculosis (strain ATCC 25618 / H37Rv): ipdE1, Acyl-CoA dehydrogenase IpdE1 (I6Y3V5; physiological direction left-to-right; experimental; PMID:32101684); ipdE2, Acyl-CoA dehydrogenase IpdE2 (I6YCF5; physiological direction left-to-right; experimental; PMID:32101684)
- Mycolicibacterium smegmatis (strain ATCC 700084 / mc(2)155) (Mycobacterium smegmatis): ipdE1, Acyl-CoA dehydrogenase IpdE1 (A0R4Z9; physiological direction left-to-right; by similarity); ipdE2, Acyl-CoA dehydrogenase IpdE2 (A0R502; physiological direction left-to-right; by similarity)

Literature: PMID:32101684

These participants make up RHEA:66348: 3-[(3aS,4S,5R,7aS)-5-hydroxy-7a-methyl-1-oxo-octahydro-1H-inden-4-yl]propanoyl-CoA + A = (2E)-3-[(3aS,4S,5R,7aS)-5-hydroxy-7a-methyl-1-oxo-octahydro-1H-inden-4-yl]prop-2-enoyl-CoA + AH2
Cross-references: MetaCyc RXN-12748
